A lipid-related gene of Homo sapiens (LIPID MAPS Proteome Database).

Summary: The lysosphingolipid sphingosine 1-phosphate (S1P) regulates cell proliferation, apoptosis, motility, and neurite retraction. Its actions may be both intracellular as a second messenger and extracellular as a receptor ligand. S1P and the structurally related lysolipid mediator lysophosphatidic acid (LPA) signal cells through a set of G protein-coupled receptors known as EDG receptors. Some EDG receptors (e.g., EDG1; MIM 601974) are S1P receptors; others (e.g., EDG2; MIM 602282) are LPA receptors.[supplied by OMIM, Mar 2008]
Function: Receptor for the lysosphingolipid sphingosine 1- phosphate (S1P). S1P is a bioactive lysophospholipid that elicits diverse physiological effect on most types of cells and tissues. Is coupled to both the G(i/0)alpha and G(12) subclass of heteromeric G-proteins (By similarity). May play a regulatory role in the transformation of radial glial cells into astrocytes and may affect proliferative activity of these cells.
Similarity: Belongs to the G-protein coupled receptor 1 family.
Subcellular Location: Cell membrane; Multi-pass membrane protein.
Tissue Specificity: Widely expressed in the brain, most prominently in the corpus callosum, which is predominantly white matter. Detected in spleen, peripheral blood leukocytes, placenta, lung, aorta and fetal spleen. Low-level signal detected in many tissue extracts. Overexpressed in leukemic large granular lymphocytes. Isoform 1 is predominantly expressed in peripheral tissues. Isoform 2 is expressed in brain, spleen and peripheral blood leukocytes. {ECO
Reactome pathways: G alpha (i) signalling events; GPCR ligand binding; Lysosphingolipid and LPA receptors
GO function: sphingosine-1-phosphate receptor activity (IEA)
GO process: regulation of neuron differentiation (IEA)
GO component: integral component of membrane (IEA); plasma membrane (TAS)
Domains: EDG-8 sphingosine 1-phosphate receptor; G protein-coupled receptor, rhodopsin-like; GPCR, rhodopsin-like, 7TM; Sphingosine 1-phosphate receptor

Name of this entry: S1PR5, sphingosine-1-phosphate receptor 5 (Homo sapiens).